Relations of Homo sapiens PPP2R1B in INOH, through Pathway Commons
Pathway Commons derived these pairs by rule from the database's reactions. Any PMIDs belong to those reactions, and may not test the pair. Where INOH names a whole class, such as kinases, every member is listed, tested or not.

PPP2R1B changes the state of ARAF [PMID 8637718, 11325826, 11494123, 11756411, 12932319, 14530258 and 21 more]; BRAF [PMID 8637718, 11325826, 11494123, 11756411, 12932319, 14530258 and 21 more]; RAF1 [PMID 8637718, 11325826, 11494123, 11756411, 12932319, 14530258 and 21 more].
PPP2R1B controls phosphorylation of ARAF [PMID 8637718, 11325826, 11494123, 11756411, 12932319, 14530258 and 20 more]; BRAF [PMID 8637718, 11325826, 11494123, 11756411, 12932319, 14530258 and 20 more]; RAF1 [PMID 8637718, 11325826, 11494123, 11756411, 12932319, 14530258 and 21 more].